Organism: Finegoldia magna (strain ATCC 29328 / DSM 20472 / WAL 2508) (Peptostreptococcus magnus)

Sub-pathway: GMP from XMP (L-Gln route)
Step 1 of 1: GMP synthase [glutamine-hydrolyzing], gene guaA (FMG_0314), UniProt B0S0S7, EC 6.3.5.2
  XMP + L-glutamine + ATP + H2O = GMP + L-glutamate + AMP + diphosphate + 2 H(+) [RHEA:11680]
  Evidence for the pathway: by sequence model

Pathway: GMP biosynthesis (purine metabolism) in Finegoldia magna (strain ATCC 29328 / DSM 20472 / WAL 2508) (Peptostreptococcus magnus).
